Regulon: RutR regulon
Organism: Pseudomonas aeruginosa PAO1
Source: RegPrecise 3
Regulator type: Transcription factor
Regulation mode: repressor
Size: 12 genes in 4 operons
Method: comparative genomics reconstruction; positions are relative to the first gene's start codon
Biological process: Pyrimidine utilization
Effector: Uracil
Regulator family: TetR
Regulator locus tag: PA0167
Regulog: RutR - Pseudomonadaceae

Regulated operons:
- COG0726-pucL-allC-allA-COG3748. Site: AACTGACCAGTCGGGCAGGT at -157 (score 6). Genes: COG0726 (PA1517): putative polysaccharide deacetylase family protein; pucL (PA1516): Uricase (EC 1.7.3.3); allC (PA1515): Allantoicase (EC 3.5.3.4); allA (PA1514): Ureidoglycolate hydrolase (EC 3.5.3.19); COG3748 (PA1513): hypothetical protein, COG3748.
- ppuA-ppuC-ppuD. Site: TCCTGACCTCCTGGCCAGGT at -65 (score 5.4). Genes: ppuA (PA0136): Predicted ABC transporter, ATP-binding protein; ppuC (PA0137): Predicted ABC transporter, permease protein; ppuD (PA0138): Predicted ABC transporter, inner membrane protein precursor.
- tsx. Site: GCCTGACCGCTCGGACAGGT at -62 (score 5.8). Genes: tsx (PA0165): Nucleoside-binding outer membrane protein.
- pbuT-rutR-COG1739. Site: AGCTGATCACCTGGACAGCT at -77 (score 5.3). Genes: pbuT (PA0166): Xanthine/uracil permease; rutR (PA0167): Transcriptional regulator RutR of pyrimidine catabolism, TetR family; COG1739 (PA0168): hypothetical protein, COG1739.
